A KEGG ortholog group

[Pathways]
Mineral absorption (map04978)
Chemical carcinogenesis - reactive oxygen species (map05208)

[Functional classification]
KEGG Orthology (KO) > Brite Hierarchies > Protein families: signaling and cellular processes > Transporters
Transporters > Solute carrier family (SLC) > SLC26: Multifunctional anion exchanger

The ortholog described above: solute carrier family 26 (sulfate anion transporter), member 9
KEGG ortholog K14706
Symbol: SLC26A9

[Genes in model organisms]
Homo sapiens (human): SLC26A9
Mus musculus (house mouse): Slc26a9
Rattus norvegicus (rat): Slc26a9

[Cross-references]
GO: 0008271 0015106 0015301
TC: 2.A.53.2.10

[References]
Mount DB and Romero MF. The SLC26 gene family of multifunctional anion exchangers. Pflugers Arch 447:710-21 (2004) PMID:12759755
Lohi H et al. Functional characterization of three novel tissue-specific anion exchangers SLC26A7, -A8, and -A9. J Biol Chem 277:14246-54 (2002) PMID:11834742
